# FBLN2
Organism: Homo sapiens
Identifier: P98095
Protein name: Fibulin-2

Regulation collected from pathway and interaction resources:
1. AR (Androgen receptor) regulates transcription of FBLN2 [HTRIdb; PMID 20610535]
2. CTNNB1 (Catenin beta-1) represses transcription of FBLN2 [TFactS; PMID 16132617]
3. ESR1 (Estrogen receptor) induces transcription of FBLN2 [DoRothEA-A, HTRI, HTRIdb, PAZAR, DoRothEA confidence A; PMID 20034404]
4. Transcription factors without a cited paper, each regulates transcription of FBLN2: TP53 [PAZAR, ReMap, RegNetwork, TRED, DoRothEA confidence A]
5. hsa-miR-1-3p targets the mRNA of FBLN2 [miRecords; PMID 15685193]
6. Small molecules without a cited paper, each acts on FBLN2: 3062316, 5328940 [CancerDrugsDB]
7. Binding partners, no direction known: ACAN [HPRD, SPIKE; PMID 11038354, 16713569]; ATN1 [HPRD, SPIKE; PMID 16713569]; BCAN [HPRD, SPIKE; PMID 11038354, 16713569]; COL18A1 [HPRD, SPIKE; PMID 10544250, 16713569]; COL4A1 [HPRD, SPIKE; PMID 7500359, 16713569]; COL4A2 [HPRD, SPIKE; PMID 7500359, 16713569]; COL4A3 [HPRD, SPIKE; PMID 7500359, 16713569]; COL4A4 [HPRD, SPIKE; PMID 7500359, 16713569]; COL4A5 [HPRD, SPIKE; PMID 7500359, 16713569]; COL4A6 [HPRD, SPIKE; PMID 7500359, 16713569]; ELN [HPRD, SPIKE; PMID 10544250, 16713569]; FBN1 [HPRD, SPIKE; PMID 8702639, 9886271, 16713569]; FN1 [HPRD, SPIKE; PMID 10848816, 16713569]; HSPG2 [HINT, HPRD, SPIKE; PMID 11493006, 7500359, 9431988, 16713569]; LAMA1 [BioGRID, HINT, HPRD, SPIKE; PMID 10934193, 9006922, 16713569]; LAMA5 [HPRD, SPIKE; PMID 9006922, 16713569]; NID1 [HINT, HPRD, SPIKE; PMID 33961781, 7500359, 11493006, 16713569]; PRELP [HPRD, SPIKE; PMID 11847210, 16713569]

Intercellular roles and location: ecm, extracellular, ligand, secreted